Organism: Ureaplasma parvum serovar 3 (strain ATCC 700970)

Sub-pathway: deamido-NAD(+) from nicotinate D-ribonucleotide
Step 1 of 1: Probable nicotinate-nucleotide adenylyltransferase/Ap4A hydrolase, gene nadD (UU469), UniProt Q9PQ21, EC 2.7.7.18, 3.6.1.41
  nicotinate beta-D-ribonucleotide + ATP + H(+) = deamido-NAD(+) + diphosphate [RHEA:22860]
  P(1),P(4)-bis(5'-adenosyl) tetraphosphate + H2O = 2 ADP + 2 H(+) [RHEA:24252]
  Function: Catalyzes the reversible adenylation of nicotinate mononucleotide (NaMN) to nicotinic acid adenine dinucleotide (NaAD).
  Function: Hydrolyzes diadenosine 5',5'''-P1,P4-tetraphosphate (Ap4A) to yield ADP.
  Evidence for the pathway: by similarity

Pathway: NAD(+) biosynthesis (cofactor biosynthesis) in Ureaplasma parvum serovar 3 (strain ATCC 700970).
